Regulon: PdxQ2 regulon
Species: Gluconacetobacter diazotrophicus PAl 5
Database: RegPrecise 3
Biological process: Metabolite transport; Pyridoxine/pyridoxal homeostasis
Regulator family: GntR/MocR
Regulator locus tag: Gdia_0682, Gdia_1400
Regulog: PdxQ2 - Rhodospirillales
Regulator type: Transcription factor
Size: 4 genes in 3 operons
Method: comparative genomics reconstruction; positions are relative to the first gene's start codon

Regulated operons:
Operon Gdia_0681-phzF
  Sites: TTGATTGAACT-(0)-ATGACAATATA at -132 (score 6.7); GAAATTGTACT-(0)-AATACAATTGA at -57 (score 5.7)
  Gdia_0681: hypothetical protein
  phzF (Gdia_0680): Phenazine biosynthesis protein PhzF
Operon Gdia_1401
  Site: AAAAGTGTCAC-(0)-GTGACACTATA at -89 (score 9.2)
  Gdia_1401: Antibiotic biosynthesis monooxygenase
Operon pdxQ2
  Sites: TCAATTGTATT-(0)-AGTACAATTTC at -112 (score 5.7); TATATTGTCAT-(0)-AGTTCAATCAA at -37 (score 6.7)
  pdxQ2 (Gdia_0682): Transcriptional regulator, GntR/MocR family
